Ortholog: E3 ubiquitin-protein ligase AMFR
KEGG ortholog K10636
Symbol: AMFR, GP78
EC: 2.3.2.36

[Pathways]
* Mitophagy - animal (map04137)
* Protein processing in endoplasmic reticulum (map04141)

[Diseases]
* Hereditary spastic paraplegia (H00266)

[Functional classification]
* KEGG Orthology (KO) > Brite Hierarchies > Protein families: genetic information processing > Ubiquitin system
* Enzymes > 2. Transferases > 2.3  Acyltransferases > 2.3.2  Aminoacyltransferases > 2.3.2.36  RING-type E3 ubiquitin transferase (cysteine targeting)
* Ubiquitin system > Ubiquitin ligases (E3) > Single Ring-finger type E3 > Other single Ring-finger type E3
* Ubiquitin system > Ubiquitin ligases (E3) > Multi subunit type E3 > ERAD complex
* Ubiquitin system > Ubiquitin ligases (E3) > Multi subunit type E3 > LMBR1L-GP78-UBAC2 complex

[Genes in model organisms]
* Homo sapiens (human): AMFR
* Mus musculus (house mouse): Amfr
* Caenorhabditis elegans (nematode): hrdl-1
* Arabidopsis thaliana (thale cress): RIN2, RIN3
* Rattus norvegicus (rat): Amfr
* Danio rerio (zebrafish): amfra
* Oryza sativa japonica (Japanese rice): 4343241

[References]
* Ballar P et al. The role of a novel p97/valosin-containing protein-interacting motif of gp78 in endoplasmic reticulum-associated degradation. J Biol Chem 281:35359-68 (2006) doi:10.1074/jbc.M603355200
* Pabarcus MK et al. CYP3A4 ubiquitination by gp78 (the tumor autocrine motility factor receptor, AMFR) and CHIP E3 ligases. Arch Biochem Biophys 483:66-74 (2009) doi:10.1016/j.abb.2008.12.001
* Morito D et al. Gp78 cooperates with RMA1 in endoplasmic reticulum-associated degradation of CFTRDeltaF508. Mol Biol Cell 19:1328-36 (2008) doi:10.1091/mbc.E07-06-0601
